Pathway figure: FOXO3, a signaling hub for a protective immune response against mycobacterial infection
Paper: FOXO3 Transcription Factor Regulates IL-10 Expression in Mycobacteria-Infected Macrophages, Tuning Their Polarization and the Subsequent Adaptive Immune Response. Rania Bouzeyen, et al. Front Immunol. 2019;10:2922. PMC6927284, F7

Caption: FOXO3, a signaling hub for a protective immune response against mycobacterial infection. In order to compromise host resistance, M.tb predominantly activates the pro-survival pathway PI3K/Akt to inhibit apoptosis and induce IL-10 through FOXO3 inhibition. Activated Akt will then phosphorylate the pro-apoptotic transcription factor FOXO3 at three residues, Thr32, Ser253, and Ser315, leading to its translocation to the cytosol where it is stored as a complex FOXO3/chaperone protein 14-3-3 and/or degraded by the proteasome. However, PI3K/Akt inhibition leads to activation of FOXO3, which will accumulate inside the nucleus and restrict IL-10 secretion through direct binding to its proximal promoter. Inhibition of IL-10 signaling is necessary to restore the anti-mycobacterial capacity of the host and increase the polarization of macrophage toward a proinflammatory M1 phenotype, which is crucial for the shaping of an effective Th1 adaptive response against M.tb pathogenesis. Activation of FOXO3 would also induce the expression of PUMA and NOXA, the two effectors of macrophage apoptosis. Apoptotic bodies charged with mycobacterial antigens will be ingested by the bystander dendritic cells (DC) to better cross-prime T cells. In conclusion, activated FOXO3 in infected macrophages benefit the protection against TB in many ways. (i) Induces apoptosis of infected-macrophages and disrupts the intracellular replication of M.tb within the host. (ii) Inhibits IL-10 and restore the antimicrobial host responses. (iii) Boost the adaptive immune response to M.tb.
